Pathway figure: Identification of a Novel Signaling Pathway and Its Relevance for GluA1 Recycling
Paper: Identification of a Novel Signaling Pathway and Its Relevance for GluA1 Recycling. Guiscard Seebohm, et al. PLoS One. 2012;7(3):e33889. PMC3309939, F8
Candidate Homo sapiens genes, from OCR of the figure and alias matching: PI3, PIKFYVE, SGK3

Caption: Upon stimulation of NMDA receptors SGK3 is transcriptionally upregulated. SGK3 in turn phosphorylates/activates PIKfyve, which leads to local production of PI(3,5)P2 in PIKfyve-containing recycling vesicles. PI(3,5)P2 in turn stimulates Rab11-dependent plasma membrane-directed trafficking of GluA1-containing vesicles.
